MNXR135810: fatty-acid-CoA ligase (hexanoate transport via vectoral Co-A coupling)

Reaction: hexanoyl-CoA [side 1] + diphosphate [side 1] + AMP [side 1] = hexanoate [side 2] + ATP [side 1] + CoA [side 1]
Mass and charge balanced. Transport between compartments.
Compounds:
- hexanoyl-CoA (MNXM1103616; chebi:62620), C27H42N7O17P3S, charge -4, SMILES CCCCCC(=O)SCCNC(=O)CCNC(=O)[C@H](O)C(C)(C)COP(=O)([O-])OP(=O)([O-])OC[C@H]1O[C@@H](N2C=NC3=C2N=CN=C3N)[C@H](O)[C@@H]1OP(=O)([O-])[O-]
- diphosphate (MNXM11; chebi:33019), HO7P2, charge -3, SMILES [H]OP(=O)([O-])OP(=O)([O-])[O-]
- AMP (MNXM728294; chebi:456215), C10H12N5O7P, charge -2, SMILES NC1=NC=NC2=C1N=CN2[C@@H]1O[C@H](COP(=O)([O-])[O-])[C@@H](O)[C@H]1O
- hexanoate (MNXM1653; chebi:17120), C6H11O2, charge -1, SMILES CCCCCC(=O)[O-]
- ATP (MNXM3; chebi:30616), C10H12N5O13P3, charge -4, SMILES NC1=NC=NC2=C1N=CN2[C@@H]1O[C@H](COP(=O)([O-])OP(=O)([O-])OP(=O)([O-])[O-])[C@@H](O)[C@H]1O
- CoA (MNXM727276; chebi:57287), C21H32N7O16P3S, charge -4, SMILES CC(C)(COP(=O)([O-])OP(=O)([O-])OC[C@H]1O[C@@H](N2C=NC3=C2N=CN=C3N)[C@H](O)[C@@H]1OP(=O)([O-])[O-])[C@@H](O)C(=O)NCCC(=O)NCCS
EC numbers: 6.2.1.3 (long-chain-fatty-acid--CoA ligase)

The same reaction in each source database:
- ModelSEED rxn08456 (fatty-acid-CoA ligase (hexanoate transport via vectoral Co-A coupling); FACOAL60t2pp): ATP [inside] + CoA [inside] + Hexanoate [outside] = PPi [inside] + AMP [inside] + H+ [outside] + Hexanoyl-CoA [inside]
